BioModels BIOMD0000000866: Simon2019 - NIK-dependent p100 processing into p52, Michaelis-Menten, SBML 2v4

Organism: Homo sapiens
Publication: PMID 31048505, doi:10.1073/pnas.1816000116

This model represents NIK-dependent p100 processing into p52 with Michaelis-Menten kinetics. While this model shows identical dose-response to the mass action representation, when IkBd degradation is included the dose-response is no-longer monotonic in mass action models due to substrate complex competition.
Publication: Substrate complex competition is a regulatory motif that allows NFκB RelA to license but not amplify NFκB RelB | Simon Mitchell, Alexander Hoffmann | Proceedings of the National Academy of Sciences of the United States of America , 4/ 2019 , DOI: 10.1073/pnas.1816000116 | Institute for Quantitative and Computational Biosciences, University of California, Los Angeles, CA 90095 | Signaling pathways often share molecular components, tying the activity of one pathway to the functioning of another. In the NFκB signaling system, distinct kinases mediate inflammatory and developmental signaling via RelA and RelB, respectively. Although the substrates of the developmental, so-called noncanonical, pathway are induced by inflammatory/canonical signaling, crosstalk is limited. Through dynamical systems modeling, we identified the underlying regulatory mechanism. We found that as the substrate of the noncanonical kinase NIK, the nfkb2 gene product p100, transitions from a monomer to a multimeric complex, it may compete with and inhibit p100 processing to the active p52. Although multimeric complexes of p100 (IκBδ) are known to inhibit preexisting RelA:p50 through sequestration, here we report that p100 complexes can inhibit the enzymatic formation of RelB:p52. We show that the dose–response systems properties of this complex substrate competition motif are poorly accounted for by standard Michaelis–Menten kinetics, but require more detailed mass action formulations. In sum, although tonic inflammatory signaling is required for adequate expression of the noncanonical pathway precursors, the substrate complex competition motif identified here can prevent amplification of the active RelB:p52 dimer in elevated inflammatory conditions to ensure reliable RelB-dependent developmental signaling independent of inflammatory context.

Compartments: compartment (size 1)

Species
- p100t: initial 2.5; fixed; Ensembl ENSG00000077150
- p100: initial 0; UniProt Q00653 NFKB2
- p52: initial 0; UniProt Q00653 NFKB2
- NIK: initial 10; UniProt Q99558 MAP3K14

Reactions
1. p100 mRNA Expressions: p100t => p100
   rate = compartment * k1 * p100t
   with k1 = 0.2
   NCIT:C18888
2. p100 processing: p100 => p52
   modifier: NIK (raises the rate)
   rate = compartment * MM_Kcat_1(Km, NIK, kcat, p100)
   with Km = 10, kcat = 0.05
   GO:0006397
3. p52 degradation: p52 => (nothing)
   rate = compartment * k1 * p52
   with k1 = 0.00038
   NCIT:C61559
4. p100 degradation: p100 => (nothing)
   rate = compartment * k1 * p100
   with k1 = 0.00038
   NCIT:C61559

Rules and equations
- p52_uM = p52 / 1000

Functions
- MM_Kcat_1(Km, NIK, kcat, p100) = NIK * kcat * p100 / (Km + p100)